Peroxisome proliferator-activated receptors γ inactivation leading to lung fibrosis
Adverse outcome pathway 206, AOP-Wiki. Short name: PPARγ inactivation leading to lung fibrosis
OECD status: Under Development

Abstract:
Pulmonary fibrosis is a respiratory disease in which scars are formed in the lung tissues, leading to serious breathing problems. It is an immunological process that is known to be regulated by the immune modulator Peroxisome proliferator-activated receptors γ (PPARγ) and transforming growth factor β (TGF-β). PPARγ ligands antagonize the profibrotic effects of TGF-β which induce differentiation of fibroblasts to myofibroblasts, a critical effector cell in fibrosis. This Adverse Outcome Pathway (AOP) describes these sequential sets of events. The molecular initiating event (MIE) is an antagonism of PPARγ, which increases the profibrotic effect of TGF-β/Smad3 signaling (key event, KE1). Then TGF-β signaling and oxidative stress pathways increase inflammatory cytokine production (KE2). Increased inflammatory response drives EMT (KE3), which results in the deposition of an interwoven network of fibrillar and non-fibrillar collagens (KE4). Increasing amounts of collagen lead to increased tissue stiffness, which signals increased production of extracellular matrix components (ECM) by mechanotransduction, through the rho-ROCK-actin pathways, leading to tissue damage and scarring or fibrosis, the AO.

Events in order:
1. Molecular initiating event: Inactivation of PPARγ [molecular level]
2. Key event: Increase, Transforming growth factor-beta signaling [molecular level]
3. Key event: Increase, Inflammation [cellular level]
4. Key event: Epithelial Mesenchymal Transition [cellular level]
5. Key event: Collagen Deposition [tissue level]
6. Adverse outcome: Lung fibrosis [organ level]

Causal links:
- Inactivation of PPARγ -> Increase, Transforming growth factor-beta signaling (adjacent)
- Increase, Transforming growth factor-beta signaling -> Increase, Inflammation (adjacent)
- Increase, Inflammation -> Epithelial Mesenchymal Transition (adjacent)
- Epithelial Mesenchymal Transition -> Collagen Deposition (adjacent)
- Collagen Deposition -> Lung fibrosis (adjacent)

Taxa (evidence): Homo sapiens
Life stages: All life stages
Sex: Unspecific

Domain of applicability:
This AOP applies to human and mammals as the majority of the evidence are derived from either human or rodent studies.

Essentiality of the key events:
Type (Event ID) | Title | Description | Support for the essentiality of the KE
MIE (1270) | Inactivation of PPARγ | Peroxisome proliferator-activated receptors (PPARs) are ligand-activated transcription factors that belong to the nuclear hormone receptor family and regulate a wide range of physiological activities. Three different isoforms have been identified: PPARα, PPARβ/δ, and PPARγ (Blanquart et al., 2003). PPARγ is expressed in many types of lung cells, including fibroblasts, and has anti-inflammatory properties (Rizzo and Fiorucci, 2006). | The Essentiality of MIE is moderate. TGF-β drives the differentiation of lung fibroblasts to myofibroblasts, a key step in fibrosis formation. On the other hand, PPARγ ligands differentiate fibroblasts from fat-storing adipocytes, suggesting that PPARγ agonists may oppose the fibrogenic effects of TGF-β (Lakatos et al., 2007; Deng et al., 2012). Therefore, blocking PPARγ function would remove this opposing regulatory pathway, increasing the profibrotic effects of TGF-β (Ferguson et al., 2009; Yoon et al., 2015).
KE1 (1271) | Activation of TGF-β signaling | Lung fibrosis is the result of a TGF-β activated signaling cascade in lung fibroblasts (Kang et al., 2007; Wei et al., 2010). In this pathway, TGF-β activation leads to the phosphorylation and activation of Smad2 and Smad3, which heterodimerize with Smad4 and recruit the histone acetyltransferase p300 and the CREB binding protein (CBP) at the promoters of Smad3 dependent genes to activate transcription (Massagué et al., 2005; Chen et al., 1999; Mori et al., 2000; Ghosh et al., 2000; 2001; 2004). Smad3 activation is a necessary step in the progression of pulmonary fibrosis and myofibroblast differentiation, with knockout of Smad3 being sufficient to prevent pulmonary fibrosis and myofibroblast differentiation (Gu et al., 2007). The Smad:p300 complex causes transcription of Smad3-dependent genes, including MLK1, a key regulator of fibroblast differentiation to myofibroblasts. | The Essentiality of KE1 is high, as an antagonist of TGF-β transduction signaling, significantly reduced bleomycin-induced lung fibrosis (Giri et al., 1993; Nakao et al., 1999). Knockout and knockdown experiments with MLK1 were sufficient to prevent cardiac fibrosis in mice (Small et al., 2010), reduced fibrogenesis in the lungs of rats with hypoxia-induced pulmonary hypertension (Yuan et al., 2014), and prevented bleomycin-induced lung fibrosis (Zhou et al., 2013) and skin fibrosis (Shiwen et al., 2015).
KE2 (149) | Increase, Inflammation | In general, the overproduction of cytokines leads to the infiltration of inflammatory cells and the proliferation of fibroblast-related interstitial cells (Miyazaki et al., 1995). The classical proinflammatory cytokines IL-6, IL-1β, and TNF-α released from innate immune cells like monocytes are also profibrotic. | The Essentiality of KE2 is high. Experiments in various animal models, such as TNF-α blockers or TNF-receptor deficient mice, have shown that cytokine TNF-α has pro-fibrosis properties. IL-6 is an essential component of fibrosis, mainly resulting in reduced degradation of the matrix protein (Mack, 2017). Also, the attenuation of cell-related inflammation leads to a reduction of the activity of MMP (Underwood et al., 2000).
KE3 (1457) | Induction, Epithelial-Mesenchymal Transition | The EMT acquires mesenchymal markers, including neural cadherin (N-cadherin), vimentin, integrin, fibronectin, and MMPs while epithelial cells are gradually transformed into mesenchymal-like cells, losing epithelial functions and characteristics (Stone et al., 2016). | The Essentiality of KE3 is high. Whereas EMT is necessary for proper re-epithelialization and extracellular matrix (ECM) deposition, an uncontrolled continued transition from epithelial cells to myofibroblasts can result in fibrosis (Stone et al., 2016; Rout-Pitt et al., 2018). Inhibition of MMP activity leads to the accumulation of matrix proteins like collagen in the extracellular space (Roeb, 2018).
KE4 (1275) | Collagen Deposition | Collagen deposition is a part of the tissue healing process induced by epithelial cell injury (Biasin et al., 2017). | The Essentiality of KE4 is moderate. The disruption of the epithelial layer integrity can enhance inflammatory cell infiltration and in turn, worsen the fibrotic process (Biasin et al., 2017).
AO (1276) | Lung fibrosis | Lung fibrosis is a severe disease characterized by epithelial cell injury, inflammation, and collagen deposition (Biasin et al., 2017). |

Weight of evidence:
KER | Support for biological plausibility of the KER | Empirical support for the KER
MIE to KE1 | The Biological Plausibility is moderate as the anti-inflammatory effects of PPARγ ligands are well-described (Lakatos et al., 2007), and several studies have explored the effects of PPARγ ligands as potential antifibrotic agents (Kawaguchi et al., 2004; Uto et al., 2005; Dantas et al., 2015; Ruzehaji et al., 2016). | The Empirical Support of KER is moderate. In several studies, the relationship between PPARγ and TGF-β was confirmed by experiments using PPARγ ligands, and the PPARγ agonists inhibit the ability of TGF-β1 induce myofibroblast differentiation and collagen secretion (Kulkarni et al., 2011; Nuwormegbe et al., 2017; Dantas et al., 2015; Milam et al., 2007; Wu et al., 2009). For the quantitative relationship, there were studies of PPARγ ligand decreased intrinsic expression of TGF-β1 and TGF-β induced phosphorylation of Akt, and α-SMA and fibronectin expression as a marker of myofibroblast differentiation, in a dose-dependent manner (Kulkarni et al., 2011; Nuwormegbe et al., 2017; Milam et al., 2007).
KE1 to KE2 | The Biological Plausibility of KER is high. The activated TGF-β signaling pathway stimulates the expression of multiple proinflammatory and fibrotic cytokines such as tumor necrosis factor-α (TNF-α), IL-1β, IL-6, and IL-13, promoting the fibrotic response (Kang et al., 2017). | The Empirical Support between TGF-β and inflammation is moderate. As a result of immunohistochemical staining for lung sections of pulmonary fibrosis patients, increased production of TGF-β has been associated with chronic inflammatory and fibrotic diseases in humans and rodents (Khalil et al., 1991). There was little research on quantitative relationships between TGF-β and inflammation-related markers.
KE2 to KE3 | The Biological Plausibility is high. Th-2 cytokines (IL-4, IL-5, and IL-13) and proinflammatory cytokines (IL-1β, IL-6, and TNF-α) are linked to MMP and fibrosis (Mack, 2017). | The Empirical Support is moderate. TNF-α induces the expression of vimentin and MMP, and inflammatory cytokines were associated with elevated EMT genes, indicating causal relationships (Yan et al., 2010). For the quantitative relationship, there were studies that the proinflammatory cytokine, IL-17A induced dose-dependent downregulation of E-cadherin and upregulation of α-SMA (Vittal et al., 2013). And TNF-α only slightly decreases E-cadherin expression in a concentration-dependent manner (Kasai et al., 2005).
KE3 to KE4 | The Biological Plausibility is high. MMPs, the EMT markers, can degrade collagen type I and III, key collagens of the irreversible scar in hepatic cirrhosis (Roeb, 2018). | The Empirical Support is low. Bleomycin-induced fibrosis is reduced in transgenic animals (Kang et al., 2007; Cabrera et al., 2007). There was little research on quantitative relationships between EMT and collagen.
KE4 to AO | The Biological Plausibility is high. The total amount of collagen deposited by fibroblasts is a controlled balance between collagen synthesis and catabolism. In the remodeling phase, when this balance is disrupted and collagen deposition increases, scar formation, organs or peri-implantation fibrosis occurs (Chen and Raghunath, 2009). | The Empirical Support is low. Morphological analysis in the bleomycin-treated meprinβ KO mice revealed decreased collagen deposition and tissue density in lung fibrosis (Biasin et al., 2017). There was limited understanding of the quantitative relationships between collagen and fibrosis.
Most studies have demonstrated the therapeutic potential of PPARγ agonists for fibrosis, which is an opposite direction to this AOP, PPARγ antagonism leads to fibrosis. In some studies, PPARγ antagonist induces α-SMA activation (Weng et al., 2016), TGF-β activation (Ji et al., 2018), and fibrosis, but empirical evidence is insufficient for all KERs. Also, there are lack of receptor binding studies for MIE.
PPARγ agonists have been shown to induce fibrosis independently of PPARγ, suggesting a potential for other pathways. Kulkarni et al. (2011) reported that in human lung fibroblasts, PPARγ ligands potently block myofibroblast differentiation via a PPARγ-independent mechanism by targeting the TGFβ-induced PI3K-Akt pathway involving FAK (Kulkarni et al., 2011).

Known modulating factors:
Modulating Factor (MF) | Influence or Outcome | KER(s) involved
| |

Quantitative considerations:
The biological processes from PPARγ to pulmonary fibrosis are so complex that understanding quantitative relationships is not easy, especially with late KEs. To date, no studies have established a whole quantitative relationship for pulmonary fibrosis AOP. However, there is experimental evidence of some dose-response relationships between MIE and early-stage KEs or AO using MIE-related stressors. Milam et al. (2008) performed a dose-response assay using PPARγ agonists. They found that selective PPARγ agonists activate lung fibroblast PPARγ and inhibit TGF-β1-induced myofibroblast differentiation and collagen secretion in a dose-dependent manner. There are dose- and time-dependent inhibitory effects on proliferative responses of undifferentiated fibroblasts and myofibroblasts to mitogenic growth factors. In the bleomycin-induced murine model, PPARγ agonist inhibits lung fibrosis (hydroxyproline and collagen accumulation) in a dose-dependent manner (Milam et al., 2008). In the future, it will be possible to construct a computational and predictive model when data on the dose-response relationships becomes available through research on late-stage KEs.

Potential applications:
Until now, there have been many uncertainties in this AOP. Quantitative AOP is expected to take a long time to complete, while AOP will improve. Ultimately, this AOP will allow a quick and simple screening of AO, pulmonary fibrosis, using in silico approaches for chemicals suspected of inhalation toxicity.

References:
-
Lakatos, H. F.; Thatcher, T. H.; Kottmann, R. M.; Garcia, T. M.; Phipps, R. P.; Sime, P. J. The Role of PPARs in Lung Fibrosis. PPAR Res. 2007, 2007, 71323. https://doi.org/10.1155/2007/71323.
-
Kulkarni, A. A.; Thatcher, T. H.; Olsen, K. C.; Maggirwar, S. B.; Phipps, R. P.; Sime, P. J. PPAR-γ Ligands Repress TGFβ-Induced Myofibroblast Differentiation by Targeting the PI3K/Akt Pathway: Implications for Therapy of Fibrosis. PLoS One 2011, 6 (1), e15909. https://doi.org/10.1371/journal.pone.0015909.
-
Deng, Y. L.; Xiong, X. Z.; Cheng, N. S. Organ Fibrosis Inhibited by Blocking Transforming Growth Factor-β Signaling via Peroxisome Proliferator-Activated Receptor γ Agonists. Hepatobiliary Pancreat. Dis. Int. 2012, 11 (5), 467–478. https://doi.org/10.1016/S1499-3872(12)60210-0.
-
Nuwormegbe, S. A.; Sohn, J. H.; Kim, S. W. A PPAR-Gamma Agonist Rosiglitazone Suppresses Fibrotic Response in Human Pterygium Fibroblasts by Modulating the P38 MAPK Pathway. Investig. Opthalmology Vis. Sci. 2017, 58 (12), 5217–5226. https://doi.org/10.1167/iovs.17-22203.
-
Ferguson, H. E.; Kulkarni, A.; Lehmann, G. M.; Garcia-Bates, T. M.; Thatcher, T. H.; Huxlin, K. R.; Phipps, R. P.; Sime, P. J. Electrophilic Peroxisome Proliferator-Activated Receptor-γ Ligands Have Potent Antifibrotic Effects in Human Lung Fibroblasts. Am. J. Respir. Cell Mol. Biol. 2009, 41 (6), 722–730. https://doi.org/10.1165/rcmb.2009-0006OC.
-
Blanquart, C.; Barbier, O.; Fruchart, J. C.; Staels, B.; Glineur, C. Peroxisome Proliferator-Activated Receptors: Regulation of Transcriptional Activities and Roles in Inflammation. J. Steroid Biochem. Mol. Biol. 2003, 85 (2–5), 267–273. https://doi.org/10.1016/S0960-0760(03)00214-0.
-
Rizzo, G.; Fiorucci, S. PPARs and Other Nuclear Receptors in Inflammation. Curr. Opin. Pharmacol. 2006, 6 (4), 421–427. https://doi.org/10.1016/j.coph.2006.03.012.
-
Kawaguchi, K.; Sakaida, I.; Tsuchiya, M.; Omori, K.; Takami, T.; Okita, K. Pioglitazone Prevents Hepatic Steatosis, Fibrosis, and Enzyme-Altered Lesions in Rat Liver Cirrhosis Induced by a Choline-Deficient L-Amino Acid-Defined Diet. Biochem. Biophys. Res. Commun. 2004, 315 (1), 187–195. https://doi.org/10.1016/j.bbrc.2004.01.038.
-
Uto, H.; Nakanishi, C.; Ido, A.; Hasuike, S.; Kusumoto, K.; Abe, H.; Numata, M.; Nagata, K.; Hayashi, K.; Tsubouchi, H. The Peroxisome Proliferator-Activated Receptor-γ Agonist, Pioglitazone, Inhibits Fat Accumulation and Fibrosis in the Livers of Rats Fed a Choline-Deficient, l-Amino Acid-Defined Diet. Hepatol. Res. 2005, 32 (4), 235–242. https://doi.org/10.1016/J.HEPRES.2005.05.008.
-
Dantas, A. T.; Pereira, M. C.; de Melo Rego, M. J.; da Rocha, L. F. J.; Pitta Ida, R.; Marques, C. D.; Duarte, A. L.; Pitta, M. G. The Role of PPAR Gamma in Systemic Sclerosis. PPAR Res. 2015, 2015, 124624. https://doi.org/10.1155/2015/124624.
-
Ruzehaji, N.; Frantz, C.; Ponsoye, M.; Avouac, J.; Pezet, S.; Guilbert, T.; Luccarini, J. M.; Broqua, P.; Junien, J. L.; Allanore, Y. Pan PPAR Agonist IVA337 Is Effective in Prevention and Treatment of Experimental Skin Fibrosis. Ann. Rheum. Dis. 2016, 75 (12), 2175–2183. https://doi.org/10.1136/annrheumdis-2015-208029.
-
Yoon, Y. S.; Kim, S. Y.; Kim, M. J.; Lim, J. H.; Cho, M. S.; Kang, J. L. PPARγ Activation Following Apoptotic Cell Instillation Promotes Resolution of Lung Inflammation and Fibrosis via Regulation of Efferocytosis and Proresolving Cytokines. Mucosal Immunol. 2015, 8 (5), 1031–1046. https://doi.org/10.1038/mi.2014.130.
-
Milam, J. E.; Keshamouni, V. G.; Phan, S. H.; Hu, B.; Gangireddy, S. R.; Hogaboam, C. M.; Standiford, T. J.; Thannickal, V. J.; Reddy, R. C. PPAR-γ Agonists Inhibit Profibrotic Phenotypes in Human Lung Fibroblasts and Bleomycin-Induced Pulmonary Fibrosis. Am. J. Physiol. Cell. Mol. Physiol. 2007, 294 (5), L891–L901. https://doi.org/10.1152/ajplung.00333.2007.
-
Wu, M.; Melichian, D. S.; Chang, E.; Warner-Blankenship, M.; Ghosh, A. K.; Varga, J. Rosiglitazone Abrogates Bleomycin-Induced Scleroderma and Blocks Profibrotic Responses through Peroxisome Proliferator-Activated Receptor-β. Am. J. Pathol. 2009, 174 (2), 519–533. https://doi.org/10.2353/ajpath.2009.080574.
-
Kang, H. R.; Soo, J. C.; Chun, G. L.; Homer, R. J.; Elias, J. A. Transforming Growth Factor (TGF)-Β1 Stimulates Pulmonary Fibrosis and Inflammation via a Bax-Dependent, Bid-Activated Pathway That Involves Matrix Metalloproteinase-12. J. Biol. Chem. 2007, 282 (10), 7723–7732. https://doi.org/10.1074/jbc.M610764200.
-
Wei, J.; Bhattacharyya, S.; Varga, J. Peroxisome Proliferator-Activated Receptor γ: Innate Protection from Excessive Fibrogenesis and Potential Therapeutic Target in Systemic Sclerosis. Curr. Opin. Rheumatol. 2010, 22 (6), 671–676. https://doi.org/10.1097/BOR.0b013e32833de1a7.
-
Massagué, J.; Seoane, J.; Wotton, D. Smad Transcription Factors. Trends Biochem. Sci. 2005, 19 (23), 2783–2810. https://doi.org/10.1101/gad.1350705.
-
Chen, S. J.; Yuan, W.; Mori, Y.; Levenson, A.; Trojanowska, M.; Varga, J. Stimulation of Type I Collagen Transcription in Human Skin Fibroblasts by TGF-β: Involvement of Smad 3. J. Invest. Dermatol. 1999, 112 (1), 49–57. https://doi.org/10.1046/j.1523-1747.1999.00477.x.
-
Mori, Y.; Chen, S. J.; Varga, J. Modulation of Endogenous Smad Expression in Normal Skin Fibroblasts by Transforming Growth Factor-β. Exp. Cell Res. 2000, 258 (2), 374–383. https://doi.org/10.1006/excr.2000.4930.
-
Ghosh, A. K.; Yuan, W.; Mori, Y.; Varga, J. Smad-Dependent Stimulation of Type I Collagen Gene Expression in Human Skin Fibroblasts by TGF-β Involves Functional Cooperation with P300/CBP Transcriptional Coactivators. Oncogene 2000, 19 (31), 3546–3555. https://doi.org/10.1038/sj.onc.1203693.
-
Ghosh, A. K.; Yuan, W.; Mori, Y.; Chen, S. J.; Varga, J. Antagonistic Regulation of Type I Collagen Gene Expression by Interferon-γ and Transforming Growth Factor-β: Integration at the Level of P300/CBP Transcriptional Coactivators. J. Biol. Chem. 2001, 276 (14), 11041–11048. https://doi.org/10.1074/jbc.M004709200.
-
Ghosh, A. K.; Bhattacharyya, S.; Varga, J. The Tumor Suppressor P53 Abrogates Smad-Dependent Collagen Gene Induction in Mesenchymal Cells. J. Biol. Chem. 2004, 279 (46), 47455–47463. https://doi.org/10.1074/jbc.M403477200.
-
Gu, L.; Zhu, Y. J.; Yang, X.; Guo, Z. J.; Xu, W. B.; Tian, X. L. Effect of TGF-β/Smad Signaling Pathway on Lung Myofibroblast Differentiation. Acta Pharmacol. Sin. 2007, 28 (3), 382–391. https://doi.org/10.1111/j.1745-7254.2007.00468.x.
-
Kang, H. Role of Micrornas in TGF-β Signaling Pathway-Mediated Pulmonary Fibrosis. Int. J. Mol. Sci. 2017, 18 (12). https://doi.org/10.3390/ijms18122527.
-
Giri, S. N.; Hyde, D. M.; Hollinger, M. A. Effect of Antibody to Transforming Growth Factor /B on Bleomycin Induced Accumulation of Lung Collagen in Mice. Thorax 1993, 48 (10), 959–966. https://doi.org/10.1136/thx.48.10.959.
-
Nakao, A.; Fujii, M.; Matsumura, R.; Kumano, K.; Saito, Y.; Miyazono, K.; Iwamoto, I. Transient Gene Transfer and Expression of Smad7 Prevents Bleomycin-Induced Lung Fibrosis in Mice. J. Clin. Invest. 1999, 104 (1), 5–11. https://doi.org/10.1172/jci6094.
-
Small, E. M.; Thatcher, J. E.; Sutherland, L. B.; Kinoshita, H.; Gerard, R. D.; Richardson, J. A.; Dimaio, J. M.; Sadek, H.; Kuwahara, K.; Olson, E. N. Myocardin-Related Transcription Factor-a Controls Myofibroblast Activation and Fibrosis in Response to Myocardial Infarction. Circ. Res. 2010, 107 (2), 294–304. https://doi.org/10.1161/CIRCRESAHA.110.223172.
-
Yuan, Z.; Chen, J.; Chen, D.; Xu, G.; Xia, M.; Xu, Y.; Gao, Y. Megakaryocytic Leukemia 1 (MKL1) Regulates Hypoxia Induced Pulmonary Hypertension in Rats. PLoS One 2014, 9 (3), e83895. https://doi.org/10.1371/journal.pone.0083895.
-
Zhou, Y.; Huang, X.; Hecker, L.; Kurundkar, D.; Kurundkar, A.; Liu, H.; Jin, T. H.; Desai, L.; Bernard, K.; Thannickal, V. J. Inhibition of Mechanosensitive Signaling in Myofibroblasts Ameliorates Experimental Pulmonary Fibrosis. J. Clin. Invest. 2013, 123 (3), 1096–1108. https://doi.org/10.1172/JCI66700.
-
Shiwen, X.; Stratton, R.; Nikitorowicz-Buniak, J.; Ahmed-Abdi, B.; Ponticos, M.; Denton, C.; Abraham, D.; Takahashi, A.; Suki, B.; Layne, M. D.; et al. A Role of Myocardin Related Transcription Factor-A (MRTF-A) in Scleroderma Related Fibrosis. PLoS One 2015, 10 (5), 1–20. https://doi.org/10.1371/journal.pone.0126015.
-
Khalil, N.; O’Connor, R. N.; Unruh, H. W.; Warren, P. W.; Flanders, K. C.; Kemp, A.; Bereznay, O. H.; Greenberg, A. H. Increased Production and Immunohistochemical Localization of Transforming Growth Factor-Beta in Idiopathic Pulmonary Fibrosis. Am. J. Respir. Cell Mol. Biol. 1991, 5 (2), 155–162.
-
Miyazaki, Y.; Araki, K.; Vesin, C.; Garcia, I.; Kapanci, Y.; Whitsett, J. A.; Piguet, P. F.; Vassalli, P. Expression of a Tumor Necrosis Factor-Alpha Transgene in Murine Lung Causes Lymphocytic and Fibrosing Alveolitis. A Mouse Model of Progressive Pulmonary Fibrosis. J. Clin. Invest. 1995, 96 (1), 250–259. https://doi.org/10.1172/jci118029.
-
Mack, M. Inflammation and Fibrosis. Matrix Biol. 2017, 68–69, 106–121. https://doi.org/10.1016/j.matbio.2017.11.010.
-
Underwood, D. C.; Osborn, R. R.; Bochnowicz, S.; Webb, E. F.; Rieman, D. J.; Lee, J. C.; Romanic, A. M.; Adams, J. L.; Hay, D. W. P.; Griswold, D. E. SB 239063, a P38 MAPK Inhibitor, Reduces Neutrophilia, Inflammatory Cytokines, MMP-9, and Fibrosis in Lung. Am. J. Physiol. Cell. Mol. Physiol. 2000, 279 (5), L895–L902. https://doi.org/10.1152/ajplung.2000.279.5.l895.
-
Yan, C.; Grimm, W. A.; Garner, W. L.; Qin, L.; Travis, T.; Tan, N.; Han, Y. P. Epithelial to Mesenchymal Transition in Human Skin Wound Healing Is Induced by Tumor Necrosis Factor-α through Bone Morphogenic Protein-2. Am. J. Pathol. 2010, 176 (5), 2247–2258. https://doi.org/10.2353/ajpath.2010.090048.
-
Vittal, R.; Fan, L.; Greenspan, D. S.; Mickler, E. A.; Gopalakrishnan, B.; Gu, H.; Benson, H. L.; Zhang, C.; Burlingham, W.; Cummings, O. W.; et al. IL-17 Induces Type V Collagen Overexpression and EMT via TGF-β-Dependent Pathways in Obliterative Bronchiolitis. Am. J. Physiol. Cell. Mol. Physiol. 2013, 304 (6), L401–L414. https://doi.org/10.1152/ajplung.00080.2012.
-
Kasai, H.; Allen, J. T.; Mason, R. M.; Kamimura, T.; Zhang, Z. TGF-Β1 Induces Human Alveolar Epithelial to Mesenchymal Cell Transition (EMT). Respir. Res. 2005, 6, 1–15. https://doi.org/10.1186/1465-9921-6-56.
-
Stone, R. C.; Pastar, I.; Ojeh, N.; Chen, V.; Liu, S.; Garzon, K. I.; Tomic-Canic, M. Epithelial-Mesenchymal Transition in Tissue Repair and Fibrosis. Cell Tissue Res. 2016, 365 (3), 495–506. https://doi.org/10.1007/s00441-016-2464-0.
-
Roeb, E. Matrix Metalloproteinases and Liver Fibrosis (Translational Aspects). Matrix Biol. 2018, 68–69, 463–473. https://doi.org/10.1016/j.matbio.2017.12.012.
-
Rout-Pitt, N.; Farrow, N.; Parsons, D.; Donnelley, M. Epithelial Mesenchymal Transition (EMT): A Universal Process in Lung Diseases with Implications for Cystic Fibrosis Pathophysiology. Respir. Res. 2018, 19 (1), 1–10. https://doi.org/10.1186/s12931-018-0834-8.
-
Cabrera, S.; Gaxiola, M.; Arreola, J. L.; Ramírez, R.; Jara, P.; D’Armiento, J.; Richards, T.; Selman, M.; Pardo, A. Overexpression of MMP9 in Macrophages Attenuates Pulmonary Fibrosis Induced by Bleomycin. Int. J. Biochem. Cell Biol. 2007, 39 (12), 2324–2338. https://doi.org/10.1016/j.biocel.2007.06.022.
-
Chen, C. Z. C.; Raghunath, M. Focus on Collagen: In Vitro Systems to Study Fibrogenesis and Antifibrosis_state of the Art. Fibrogenes. Tissue Repair 2009, 2 (1), 1–10. https://doi.org/10.1186/1755-1536-2-7.
-
Biasin, V.; Wygrecka, M.; Marsh, L. M.; Becker-Pauly, C.; Brcic, L.; Ghanim, B.; Klepetko, W.; Olschewski, A.; Kwapiszewska, G. Meprin β Contributes to Collagen Deposition in Lung Fibrosis. Sci. Rep. 2017, 7 (1), 1–12. https://doi.org/10.1038/srep39969.